probable major facilitator superfamily (MFS) transporter probable MFS transporter (PA1848)

Organism: Pseudomonas aeruginosa PAO1
Location: Cytoplasmic Membrane
General function: transmembrane transport